Pathway figure: Upon antigen encounter T cells differentiate into effector cells
Paper: Immunometabolic Regulations Mediated by Coinhibitory Receptors and Their Impact on T Cell Immune Responses. Nikolaos Patsoukis, et al. Front Immunol. 2017;8:330. PMC5387055, Figure 3
Possible Homo sapiens genes, matched automatically to the figure's text: CD28, PLCG1, AKT1, MTOR, MYC, CTLA4, HIF1A

Caption: (A) Upon antigen encounter T cells differentiate into effector cells. Antigen binding to the T cell receptor (TCR) and coactivation by CD28 inhibit fatty acid oxidation (FAO) and activate PI3K-Akt. This activation triggers glycolytic enzymes HK and PFK2. Additionally, mTOR signaling is turned on, which enhances expression of glycolytic genes, glucose, and amino acid transporters via activation of transcription factors HIF1α and Myc. Activation of PLC-γ1 and generation of second messengers result in activation of Ras and MEK/Erk pathway, which is required for expression of nutrient transporters and nutrient utilization. Calcium release activates calcium-dependent mitochondrial dehydrogenases, which activate the TCA cycle. Effector T cells also switch from balanced PKM1 and PKM2 expression to increased and predominant expression of PKM2, which promotes generation of biosynthetic precursors. These events promote glucose and glutamine uptake, increased glycolysis and glutaminolysis combined with a high degree of protein, lipid, and nucleic acid synthesis to support cell growth and proliferation. CD28 costimulation is required for activation of the signaling pathways that support these metabolic changes. (B) Cytotoxic T lymphocyte antigen-4 (CTLA-4) and programmed death-1 (PD-1) coinhibitory receptors are expressed in activated T cells. Via the recruitment of phosphatases, both these coinhibitory receptors attenuate the signaling events mediated by ligation of the TCR by antigen and have a mandatory role in the metabolic changes required for optimal T cell activation, function, and differentiation. CTLA-4 opposes the effects of CD28 costimulation and can inhibit potent TCR-mediated signals. PD-1 inhibits weak but not strong TCR signals. The imbalanced activation of these signaling pathways alters the metabolic reprogramming of T cells and their differentiation fate (see text for details).
